Organism: Homo sapiens
Category: Metabolite Pathway / Drug Action

## Description
Felodipine is a calcium channel blocker used to treat hypertension. It can be found under the brand name Plendil. Felodipine decreases arterial smooth muscle contractility and subsequent vasoconstriction by inhibiting the influx of calcium ions through voltage-gated L-type calcium channels. It reversibly competes against nitrendipine and other DHP CCBs for DHP binding sites in vascular smooth muscle and cultured rabbit atrial cells. Calcium ions entering the cell through these channels bind to calmodulin. Calcium-bound calmodulin then binds to and activates myosin light chain kinase (MLCK). Activated MLCK catalyzes the phosphorylation of the regulatory light chain subunit of myosin, a key step in muscle contraction. Signal amplification is achieved by calcium-induced calcium release from the sarcoplasmic reticulum through ryanodine receptors. Inhibition of the initial influx of calcium decreases the contractile activity of arterial smooth muscle cells and results in vasodilation. The vasodilatory effects of felodipine result in an overall decrease in blood pressure. Felodipine may be used to treat mild to moderate essential hypertension. Some side effects of using felodipine may include headache, flushing, dizziness, and weakness.

## Proteins
Myosin light chain kinase, smooth muscle (MYLK, Q15746); Voltage-dependent L-type calcium channel subunit beta-1 (CACNB1, Q02641); Voltage-dependent L-type calcium channel subunit alpha-1C (CACNA1C, Q13936); Myosin light chain 3 (MYL3, P08590); Inositol 1,4,5-trisphosphate receptor type 1 (ITPR1, Q14643); Voltage-dependent calcium channel subunit alpha-2/delta-1 (CACNA2D1, P54289); Calmodulin; Kinase

## Genes in the diagram
PPP1CB, CALM1

## Compounds and other labels in the diagram
Activation; Calcium; Felodipine; Inhibition; Magnesium; Manganese; Protein

## References
PMID 29126136, PMID 1782737, PMID 3417683, PMID 3357795, PMID 2789520, PMID 10198165, PMID 8575746, PMID 9160829, PMID 6385987, PMID 7925473, PMID 12508121, PMID 2843813

Pathway: Felodipine Action Pathway (New) (SMP0126294)